EC 2.3.1.302: hydroxycinnamoyl-CoA:5-hydroxyanthranilate N-hydroxycinnamoyltransferase (BRENDA)
Synonyms: BAHD acyltransferase, HDT1, HHT, HHT1, HHT4, hydroxycinnamoyl-Coenzyme A hydroxycinnamoyl transferase
MetaCyc pathways: avenanthramide biosynthesis

D'Auria, J. Acyltransferases in plants a good time to be BAHD (2006), Curr. Opin. Plant Biol., 9, 331-340 .
Organisms: Avena sativa
Protein: HHT1 (Q7XXP3) (isoform HHT1)
Function: physiological function (overview on BAHD acyltransferases superfamily, conserved motifs and mechanism. HHT1 and HCBT (hydroxycinnamoyl/benzoyl-CoA:anthranilate N-hydroxycinnamoyl/benzoyltransferase) both produce anthramide phytoalexins, these two and agmatine coumaroyltransferase (ACT) are the enzymes that have been shown to acylate a nitrogen to form the corresponding amide)
Names used: BAHD acyltransferase; HHT1

Li, Z.; Chen, Y.; Meesapyodsuk, D.; Qiu, X. The biosynthetic pathway of major avenanthramides in oat (2019), Metabolites, 9, 163 .
Organisms: Avena sativa
Protein: HHT4 (A0A4Y5UJ70), HHT1 (Q7XXP3) (HHT4 (A0A4Y5UJ70): isoform HHT4; HHT1 (Q7XXP3): isoform HHT1)
Substrates and products: caffeoyl-CoA + 5-hydroxyanthranilate -> avenanthramide C + CoA; no substrate: feruloyl-CoA; p-coumaroyl-CoA + 5-hydroxyanthranilate -> avenanthramide A + CoA
Function: physiological function (oat HHTs are responsible for the biosynthesis of avenanthramide A and avenanthramide C using hydroxyanthranilic acid as an acyl acceptor and p-coumaroyl-CoA and caffeoyl-CoA as an acyl donor, respectively. Contrary, avenanthramide B is synthesized by a caffeoyl-CoA O-methyltransferase enzyme through the methylation of avenanthramide C)
Cloning: expression in Escherichia coli
Names used: HHT1; HHT4

Yang, Q.; Trinh, H.; Imai, S.; Ishihara, A.; Zhang, L.; Nakayashiki, H.; Tosa, Y.; Mayama, S. Analysis of the involvement of hydroxyanthranilate hydroxycinnamoyltransferase and caffeoyl-CoA 3-O-methyltransferase in phytoalexin biosynthesis in oat (2004), Mol. Plant Microbe Interact., 17, 81-89 .
Organisms: Avena sativa
Protein: HHT1 (Q7XXP3) (isoform HHT1)
Substrates and products: avenalumoyl-CoA + 5-hydroxyanthranilate -> avenanthramide L + CoA; feruloyl-CoA + 5-hydroxyanthranilate -> avenanthramide B + CoA; p-coumaroyl-CoA + 4-hydroxyanthranilate -> avenanthramide G + CoA; p-coumaroyl-CoA + 5-hydroxyanthranilate -> avenanthramide A + CoA; p-coumaroyl-CoA + anthranilate -> avenanthramide D + CoA
Expression: expression of HHT1 and S-adenosyl-L-methionine:trans-caffeoyl-CoA 3-O-methyltransferase CCoAOMT transcripts increases concomitantly with phytoalexin accumulation by the treatment of victorin (up-regulated)
Subunits: x * 47900, calculated from sequence, x * 39000, SDS-PAGE
Cloning: expression in Escherichia coli
Names used: HHT1

Bontpart, T.; Cheynier, V.; Ageorges, A.; Terrier, N. BAHD or SCPL acyltransferase? What a dilemma for acylation in the world of plant phenolic compounds (2015), New Phytol., 208, 695-707 .
Organisms: Avena sativa
Protein: HHT1 (Q7XXP3) (isoform HHT1)
Function: physiological function (BAHD-acyltransferases, named after the first four biochemically characterized enzymes of the group, use acyl-CoA thioesters as donor molecules, whereas SCPL (Serine CarboxyPeptidase Like)-acyltransferases use 1-O-beta-glucose esters. Review on both groups and specification of subgroups)
Names used: BAHD acyltransferase; HHT1

Sullivan, M.; Bonawitz, N. Spectrophotometric determination of reaction rates and kinetic parameters of a BAHD acyltransferase using DTNB (5,5'-dithio-bis-[2-nitrobenzoic acid]) (2018), Plant Sci., 269, 148-152 .
Organisms: Trifolium pratense
Protein: A0A384ZRD3
Substrates and products: caffeoyl-CoA + L-3,4-dihydroxyphenylalanine -> ? + CoA; feruloyl-CoA + L-phenylalanine -> ? + CoA; p-coumaroyl-CoA + L-tyrosine -> ? + CoA
Inhibitors (-): caffeoyl-CoA
Ki: 0.29 mM for caffeoyl-CoA (pH 8, 25°C)
KM: 0.0074 mM for caffeoyl-CoA (pH 8, 25°C); 0.34 mM for L-tyrosine (pH 8, 25°C)
kcat: 9.1 s-1 for L-tyrosine (pH 8, 25°C); 10.2 s-1 for caffeoyl-CoA (pH 8, 25°C)
Cloning: expression in Escherichia coli
Application: analysis (method to measure hydroxycinnamoyl-CoA:5-hydroxyanthranilate N-hydroxycinnamoyltransferase reaction rates in real time using 5,5'-dithio-bis-(2-nitrobenzoic acid) (i.e. DTNB) to spectrophotometrically quantify, in real time, the release of free CoA during the transferase reaction)
Names used: BAHD acyltransferase; HDT1; hydroxycinnamoyl-Coenzyme A hydroxycinnamoyl transferase

Ishihara, A.; Matsukawa, T.; Miyagawa, H.; Ueno, T.; Iwamura, H.; Mayama, S.; Ishihara, A.; Matsukawa, T.; Miyagawa, H.; Iwamura, H. Induction of hydroxycinnamoyl-CoA hydroxyanthranilate N-hydroxycinnamoyl-transferase (HHT) activity in oat leaves by victorin C (1997), Z. Naturforsch. C, 52, 756-760.
Organisms: Avena sativa
Substrates and products: 4-hydroxybenzoyl-CoA + 5-hydroxyanthranilate -> N-(4'-hydroxybenzoyl)-5-hydroxyanthranilic acid + CoA; avenalumoyl-CoA + 5-hydroxyanthranilate -> avenanthramide L + CoA; caffeoyl-CoA + 5-hydroxyanthranilate -> avenanthramide C + CoA; cinnamoyl-CoA + 5-hydroxyanthranilate -> N-cinnamoyl-5-hydroxyanthranilic acid + CoA; feruloyl-CoA + 5-hydroxyanthranilate -> avenanthramide B + CoA; p-coumaroyl-CoA + 4-hydroxyanthranilate -> avenanthramide G + CoA; p-coumaroyl-CoA + 5-hydroxyanthranilate -> avenanthramide A + CoA; p-coumaroyl-CoA + anthranilate -> avenanthramide D + CoA
KM: 0.04 mM for feruloyl-CoA (pH 7, temperature not specified in the publication); 0.044 mM for avenalumoyl-CoA (pH 7, temperature not specified in the publication); 0.052 mM for 4-hydroxybenzoyl-CoA (pH 7, temperature not specified in the publication); 0.12 mM for 5-hydroxyanthranilate (pH 7, temperature not specified in the publication); 0.16 mM for p-Coumaroyl-CoA (pH 7, temperature not specified in the publication); 0.18 mM for caffeoyl-CoA (pH 7, temperature not specified in the publication); 0.27 mM for cinnamoyl-CoA (pH 7, temperature not specified in the publication); 1.2 mM for 4-hydroxyanthranilate (pH 7, temperature not specified in the publication); 3.4 mM for anthranilate (pH 7, temperature not specified in the publication)
Expression: up-regulated (victorin C, a host-specific toxin produced by Helminthosporium victoriae, induces hydroxycinnamoyl-CoA:hydroxyanthranilate N-hydroxycinnamoyltransferase activity in oat leaves)
Source tissue: leaf
pH optimum: 7
pH range: 6-8.5 (more than 50% of maximum activity)
Names used: HHT